Targeting Inflammation in Cancer Prevention and Therapy
Targeting Inflammation in Cancer Prevention and Therapy. Jelena Todoric, et al. Cancer Prev Res (Phila). ;9(12):895-905. PMC5142754, F2

Alcohol consumption increases gut permeability and facilitates translocation of bacteria-derived LPS from the gut to the liver. LPS activates TLR4-TRIF/IRF-3 pathway in Kupffer cells, which results in increased proinflammatory cytokine production subsequently leading to hepatocyte damage. Alcohol consumption also activates complement C3 and C5, which bind to the receptors on Kupffer cells and increase their TNF-α production, which leads to activation of NF-kB and other inflammatory pathways in hepatocytes and hepatocyte injury. In response to pro-inflammatory stimuli hepatocytes secrete chemokines to attract more inflammatory cells.

Automatic matches of the figure's words to Homo sapiens gene names (unchecked): C5, C3, TLR4, IRF3
